Organism: Oryza sativa

Steps in order:

Step 1: leucopelargonidin+alpha-ketoglutarate+O2->pelargonidin+succinate+CO2+H2O
Leucopelargonidin is converted into pelargonidin by enzymatic activity of leucoanthocyanidin dioxygenase.
Inputs: leucopelargonidin + 2OG + O2
Outputs: pelargonidin + SUCCA + CO2 + H2O
Takes place in: cytosol
Enzyme or catalyst: leucoanthocyanidin dioxygenase, 2-oxoglutarate-dependent dioxygenase activity (EC 1.14.11)
Where:
  leucopelargonidin = cis-3,4-leucopelargonidin
  2OG = 2-oxoglutarate(2-)
  pelargonidin = pelargonidin chloride
  SUCCA = succinate(2-)
  leucoanthocyanidin dioxygenase = any of leucoanthocyanidin dioxygenase (LOC_OS01G27490.1) (ANS1), leucoanthocyanidin dioxygenase (LOC_OS06G42130.1) (ANS2)
Leads to: step 2

Step 2: UDP-D-glucose+pelargonidin->UDP+pelargonidin-3-O-beta-D-glucoside
Pelargonidin is converted into Pelargonidin-3-O-beta-D-glucoside by enzymatic activity of anthocyanidin 3-O-glucosyltransferase.
Inputs: UDP-Glc + pelargonidin
Outputs: UDP + pelargonidin-3-O-beta-D-glucoside
Takes place in: cytosol
Enzyme or catalyst: anthocyanidin 3-O-glucosyltransferase, anthocyanidin 3-O-glucosyltransferase activity (EC 2.4.1.115)
Where:
  UDP-Glc = UDP-alpha-D-glucose(2-)
  anthocyanidin 3-O-glucosyltransferase = any of anthocyanidin 3-O-glucosyltransferase (LOC_OS06G09240.1), anthocyanidin 3-O-glucosyltransferase (LOC_OS07G05420.1)

Step 3: Leucocyanidin oxygenase
Leucocyanidin is converted into cyanidin by enzymatic activity of leucocyanidin oxygenase.
Inputs: leucocyanidin + 2OG + O2
Outputs: cyanidin + SUCCA + CO2 + H2O
Takes place in: cytosol
Enzyme or catalyst: leucoanthocyanidin dioxygenase, 2-oxoglutarate-dependent dioxygenase activity (EC 1.14.11)
Where:
  cyanidin = cyanidin cation
Leads to: step 4

Step 4: UDP-D-glucose+cyanidin->UDP+cyanidin-3-O-beta-D-glucoside
Cyanidin is converted into cyanidin-3-O-beta-D-glucoside by enzymatic activity of anthocyanidin 3-O-glucosyltransferase.
Inputs: UDP-Glc + cyanidin
Outputs: UDP + cyanidin-3-O-beta-D-glucoside
Takes place in: cytosol
Enzyme or catalyst: anthocyanidin 3-O-glucosyltransferase, anthocyanidin 3-O-glucosyltransferase activity (EC 2.4.1.115)

Genes (4): ANS1, ANS2, LOC_OS06G09240.1, LOC_OS07G05420.1

These steps make up the pathway: Anthocyanin biosynthesis (pelargonidin 3-O-glucoside, cyanidin 3-O-glucoside)
Plant Reactome R-OSA-1119440; GO: anthocyanin-containing compound biosynthetic process (GO:0009718)

Part of: Secondary metabolism

Anthocyanin biosynthesis (pelargonidin 3-O-glucoside, cyanidin 3-O-glucoside)
Developed by Gramene.org